trans-2-Chlorodienelactone (cpd02880) in ModelSEED biochemistry

formula C6H2ClO4, charge -1, mass 173.0; SMILES O=C([O-])/C=C1\C=C(Cl)C(=O)O1; InChIKey ADSGHWJRPOXXTD-NSCUHMNNSA-M

Synonyms: (2E)-(4-chloro-5-oxofuran-2(5H)-ylidene)acetate; 2-trans-2-chlorodienelactone; 2-chloro-trans-dienelactone; trans-2-chloro-4-carboxymethylenebut-2-en-1,4-olide; trans-2-Chloro-4-carboxymethylenebut-2-en-1,4-olide

KEGG C04729; MetaCyc TRANS-2-CHLORO-4-CARBOXYMETHYLENEBUT-2-E; ChEBI 57681

Formed in:
- cis-2-Chlorodienelactone <=> trans-2-Chlorodienelactone (rxn03142, EC 5.2.1.10)
- H+ + 2-Chloromaleylacetate => H2O + trans-2-Chlorodienelactone (rxn19477)
- 2-chloro-2-(4-chloro-5-oxo-2H-furan-2-yl)acetate <=> H+ + Cl- + trans-2-Chlorodienelactone (rxn45915)
- 3,5-Dichloro-2,5-dihydro-2-oxofuran-5-acetate <=> H+ + Cl- + trans-2-Chlorodienelactone (rxn46341)
Consumed in:
- Cl- + trans-2-Chlorodienelactone => 2,5-Dichloro-cis,cis-muconate (rxn03693, EC 5.5.1.7)
- Cl- + trans-2-Chlorodienelactone => 2,4-Dichloro-cis,cis-muconate (rxn03694, EC 5.5.1.11)